Regulon: DgoR regulon
Species: Klebsiella pneumoniae subsp. pneumoniae MGH 78578
Database: RegPrecise 3
Biological process: Galactonate utilization
Effector: Galactonate
Regulator family: GntR/Others
Regulator locus tag: KPN_04098
Regulog: DgoR - Enterobacteriales
Regulator type: Transcription factor
Regulation mode: repressor
Size: 5 genes in 1 operons
Method: comparative genomics reconstruction; positions are relative to the first gene's start codon

Regulated operons:
Operon dgoR-dgoK-dgoA-dgoD-dgoT
  Sites: TTGTAGTACAA at -140 (score 5.5); TTGTACTACAT at -119 (score 4.1); TAGTAGTACAA at -76 (score 4.8)
  dgoR (KPN_04098): D-Galactonate repressor DgoR, GntR family
  dgoK (KPN_04097): 2-dehydro-3-deoxygalactonokinase (EC 2.7.1.58)
  dgoA (KPN_04096): 2-dehydro-3-deoxyphosphogalactonate aldolase (EC 4.1.2.21)
  dgoD (KPN_04095): Galactonate dehydratase (EC 4.2.1.6)
  dgoT (KPN_04094): D-galactonate transport
